Organism: Homo sapiens

Steps (the source gives no order; links and order are inferred where one step's product is used by another):

Step 1. Gene expression
Product: Ang1 (ANGPT1)
Positive regulators: the process response to hypoxia | TNF-alpha [extracellular region] | ETS1
Inhibitors (-): beta2-estradiol | Thrombin (F2) [extracellular region]
Evidence (PubMed): 15350545
Next: step 2

Step 2. Complex assembly
Tie2 (TEK) + Ang1 (ANGPT1) → Tie2/Ang1 {active}
Where:
  Tie2/Ang1 {active} = complex of 2 Tie2 (TEK) {active, O4'-phospho-L-tyrosine at 992, O4'-phospho-L-tyrosine at 1102, O4'-phospho-L-tyrosine at 1108}, 2 Ang1 (ANGPT1)
Evidence (PubMed): 8980223, 11513602, 16895971, 15769741, 10051567, 9204896
Next: step 5, step 8, step 16, step 3, step 13, step 14, step 17, step 18, step 6, step 12, step 19, step 20, step 21, step 23, step 24, step 7, step 25

Step 3. Gene expression
Product: NERF2 (ELF2)
Positive regulators: Tie2/Ang1 {active}
Evidence (PubMed): 11967990
Next: step 4

Step 4. Gene expression
Product: Tie2 (TEK)
Positive regulators: NERF2 (ELF2) | Elf1
Evidence (PubMed): 11157678, 10347092, 12117724
Next: step 27, step 22, step 2

Step 5.
Fes → Fes {active, O4'-phospho-L-tyrosine}
Location: cytoplasm
Catalyst: Tie2/Ang1 {active}
Evidence (PubMed): 16061664
Next: step 29

Step 6. Complex assembly
Tie2/Ang1 {active} + SHC (SHC1) [cytoplasm] → Tie2/Ang1/Shc {active}
Where:
  Tie2/Ang1/Shc {active} = complex of 2 Tie2 (TEK) {active, O4'-phospho-L-tyrosine at 992, O4'-phospho-L-tyrosine at 1102, O4'-phospho-L-tyrosine at 1108}, SHC (SHC1) {O4'-phospho-L-tyrosine}, 2 Ang1 (ANGPT1)
Evidence (PubMed): 14665640
Next: step 7, chemokinesis

Step 7. Transport with reaction
PI3K {form 2} [cytoplasm] → PI3K {active, form 1} [plasma membrane]
Catalyst: Tie2/Ang1 {active} | Tie2/Ang1/Shc {active}
Where:
  PI3K {form 2} = complex of P110-alpha (PIK3CA), PIK3R1
  PI3K {active, form 1} = complex of P110-alpha (PIK3CA), PIK3R1
Evidence (PubMed): 14665640, 9632797, 10585289
Next: step 37, step 31, step 39, step 35

Step 8. Transport
Tie2/Ang1 {active} → Tie2/Ang1 {active} [caveola]
Evidence (PubMed): 12890486
Next: step 9, step 11

Step 9.
PLD (PLD2) → PLD (PLD2) {active}
Location: caveola
Catalyst: Tie2/Ang1 {active}
Evidence (PubMed): 12890486
Next: step 10, MAPKKK cascade

Step 10.
Phosphatidylcholine → Choline + Phosphatidic acid
Catalyst: PLD (PLD2) {active} [caveola]
Evidence (PubMed): 12890486

Step 11.
p38 alpha (MAPK14) → p38 alpha (MAPK14) {active, O4'-phospho-L-tyrosine}
Catalyst: Tie2/Ang1 {active} [caveola]
Evidence (PubMed): 12824293

Step 12. Complex assembly
NCK1 [cytoplasm] + Dok-R (DOK2) → NCK1/Dok-R
Catalyst: Tie2/Ang1 {active}
Where:
  NCK1/Dok-R = complex of NCK1 {O4'-phospho-L-tyrosine}, Dok-R (DOK2) {O4'-phospho-L-tyrosine at 345}
Evidence (PubMed): 12665569, 11689432, 9764820
Next: step 36

Step 13. Complex assembly
Tie2/Ang1 {active} + alpha5/beta1 Integrin → Tie2/Ang1/alpha5/beta1 Integrin {active}
Catalyst: Fibronectin
Where:
  alpha5/beta1 Integrin = complex of beta1 integrin (ITGB1), alpha5 Integrin (ITGA5)
  Tie2/Ang1/alpha5/beta1 Integrin {active} = complex of beta1 integrin (ITGB1), alpha5 Integrin (ITGA5), 2 Tie2 (TEK) {active, O4'-phospho-L-tyrosine at 992, O4'-phospho-L-tyrosine at 1102, O4'-phospho-L-tyrosine at 1108}, 2 Ang1 (ANGPT1)
  Fibronectin = complex of 2 Fibronectin (FN1)
Evidence (PubMed): 17189382
Next: cell migration

Step 14. Complex assembly
Tie2/Ang1 {active} + ABIN2 → Tie2/Ang1/ABIN2 {active}
Where:
  Tie2/Ang1/ABIN2 {active} = complex of 2 Tie2 (TEK) {active, O4'-phospho-L-tyrosine at 992, O4'-phospho-L-tyrosine at 1102, O4'-phospho-L-tyrosine at 1108}, ABIN2, 2 Ang1 (ANGPT1)
Evidence (PubMed): 12609966
Next: step 15

Step 15.
NF kappa B/RelA {active, form 1} → NF kappa B/RelA {inactive}
Location: cytoplasm
Catalyst: Tie2/Ang1/ABIN2 {active}
Where:
  NF kappa B/RelA {active, form 1} = complex of RelA, NF kappa B (NFKB1) {O-phospho-L-serine}
  NF kappa B/RelA {inactive} = complex of RelA, NF kappa B (NFKB1) {O-phospho-L-serine}
Evidence (PubMed): 12609966, 12933576

Step 16. Complex assembly
Grb2 [cytoplasm] + Tie2/Ang1 {active} → Tie2/Ang1/GRB2 {active}
Where:
  Tie2/Ang1/GRB2 {active} = complex of 2 Tie2 (TEK) {active, O4'-phospho-L-tyrosine at 992, O4'-phospho-L-tyrosine at 1102, O4'-phospho-L-tyrosine at 1108}, Grb2 {O4'-phospho-L-tyrosine}, 2 Ang1 (ANGPT1)
Evidence (PubMed): 14749497, 10521483

Step 17. Complex assembly
Tie2/Ang1 {active} + GRB7 → Tie2/Ang1/GRB7 {active}
Where:
  Tie2/Ang1/GRB7 {active} = complex of 2 Tie2 (TEK) {active, O4'-phospho-L-tyrosine at 992, O4'-phospho-L-tyrosine at 1102, O4'-phospho-L-tyrosine at 1108}, GRB7 {O4'-phospho-L-tyrosine}, 2 Ang1 (ANGPT1)
Evidence (PubMed): 10521483

Step 18. Complex assembly
Crk [cytoplasm] + Dok-R (DOK2) {O4'-phospho-L-tyrosine} → Crk/Dok-R {form 2} + Crk/Dok-R {form 1}
Catalyst: Tie2/Ang1 {active}
Where:
  Crk/Dok-R {form 2} = complex of Dok-R (DOK2), Crk
  Crk/Dok-R {form 1} = complex of Dok-R (DOK2) {O4'-phospho-L-tyrosine at 345}, Crk
Evidence (PubMed): 9764820

Step 19. Complex assembly
RasGAP (RASA1) [cytoplasm] + Dok-R (DOK2) → RasGAP/Dok-R
Catalyst: Tie2/Ang1 {active}
Where:
  RasGAP/Dok-R = complex of RasGAP (RASA1), Dok-R (DOK2) {O4'-phospho-L-tyrosine at 345}
Evidence (PubMed): 12665569, 9478921, 9764820

Step 20. Complex assembly
Tie2/Ang1 {active} + GRB14 → Tie2/Ang1/GRB14 {active}
Where:
  Tie2/Ang1/GRB14 {active} = complex of 2 Tie2 (TEK) {active, O4'-phospho-L-tyrosine at 992, O4'-phospho-L-tyrosine at 1102, O4'-phospho-L-tyrosine at 1108}, GRB14 {O4'-phospho-L-tyrosine}, 2 Ang1 (ANGPT1)
Evidence (PubMed): 10521483

Step 21.
Jnk1 (MAPK8) → Jnk1 (MAPK8) {active, O-phospho-L-threonine at 183, O4'-phospho-L-tyrosine at 185}
Catalyst: Tie2/Ang1 {active}
Evidence (PubMed): 16049136

Step 22. Complex assembly
SHP2 (PTPN11) [cytoplasm] + Tie2 (TEK) → Tie2/SHP2 {active}
Positive regulators: the process blood circulation
Where:
  Tie2/SHP2 {active} = complex of 2 Tie2 (TEK) {active, O4'-phospho-L-tyrosine at 992, O4'-phospho-L-tyrosine at 1102, O4'-phospho-L-tyrosine at 1108}, SHP2 (PTPN11) {O4'-phospho-L-tyrosine}
Evidence (PubMed): 14749497, 15985432

Step 23.
BMX → BMX {active, O4'-phospho-L-tyrosine}
Location: cytoplasm
Catalyst: Tie2/Ang1 {active}
Evidence (PubMed): 11416142

Step 24. Transport
Plasmin (PLG) [cytoplasm] → Plasmin (PLG) [extracellular region]
Catalyst: Tie2/Ang1 {active}
Evidence (PubMed): 10807867

Step 25. Transport
MMP2 [cytoplasm] → MMP2 [extracellular region]
Catalyst: Tie2/Ang1 {active}
Evidence (PubMed): 10807867

Step 26. Gene expression
Product: Ang2 (ANGPT2)
Location: extracellular region
Positive regulators: the process response to hypoxia | FOXO1 | ETS1 | FGF2 | Angiotensin II/AGTR1
Inhibitors (-): Ang1-4 | Thrombin (F2)
Where:
  Ang1-4 = any of Ang4 (ANGPT4), Ang1 (ANGPT1)
  Angiotensin II/AGTR1 = complex of AGTR1, Angiotensin II
Evidence (PubMed): 11139469, 11289054, 10944458
Next: step 27

Step 27. Complex assembly
Ang2 (ANGPT2) [extracellular region] + Tie2 (TEK) → Tie2/Ang2
Where:
  Tie2/Ang2 = complex of 2 Tie2 (TEK) {inactive}, 2 Ang2 (ANGPT2)
Evidence (PubMed): 11230987, 16895971, 15284220, 11166279, 9204896
Next: step 30, step 41, step 28, step 42, step 40, step 43

Step 28.
Fes → Fes {active, O4'-phospho-L-tyrosine}
Location: cytoplasm
Catalyst: Tie2/Ang2
Evidence (PubMed): 11801735
Next: step 29

Step 29. Transport with reaction
PI3K {form 2} [cytoplasm] → PI3K {active, form 1} [plasma membrane]
Catalyst: Fes {active, O4'-phospho-L-tyrosine} [cytoplasm]
Evidence (PubMed): 11801735, 16061664
Next: step 37, step 31, step 39, step 35

Step 30. Transport with reaction
PI3K {form 2} [cytoplasm] → PI3K {active, form 1} [plasma membrane]
Catalyst: Tie2/Ang2
Next: step 37, step 31, step 39, step 35

Step 31.
Akt1 → Akt1 {active, O-phospho-L-threonine at 308, O-phospho-L-serine at 473} [plasma membrane]
Catalyst: PI3K {active, form 1} [plasma membrane]
Evidence (PubMed): 10625301, 9632797, 10585289
Next: step 32, step 34, negative regulation of caspase activity

Step 32.
eNOS (NOS3) → eNOS (NOS3) {active, O-phospho-L-serine at 633, O-phospho-L-serine at 1177}
Location: cytoplasm
Catalyst: Akt1 {active, O-phospho-L-threonine at 308, O-phospho-L-serine at 473} [plasma membrane]
Evidence (PubMed): 10376603, 12759249
Next: step 33

Step 33.
O2 + L-arginine [cytoplasm] + NADPH → NO + L-citrulline + NADP
Catalyst: eNOS (NOS3) {active, O-phospho-L-serine at 633, O-phospho-L-serine at 1177} [cytoplasm]
Evidence (PubMed): 10376602, 15162796, 10376603
Next: cell migration, vasculogenesis

Step 34.
FOXO1 → FOXO1 {inactive, O-phospho-L-threonine at 24, O-phospho-L-serine at 256}
Catalyst: Akt1 {active, O-phospho-L-threonine at 308, O-phospho-L-serine at 473} [plasma membrane]
Evidence (PubMed): 15132996

Step 35.
RAC1/GDP {inactive, form 2} → RAC1/GTP {active, form 1}
Catalyst: PI3K {active, form 1} [plasma membrane]
Where:
  RAC1/GDP {inactive, form 2} = complex of GDP, Rac (RAC1)
  RAC1/GTP {active, form 1} = complex of Rac1, GTP
Evidence (PubMed): 12816861
Next: step 36, cell migration, chemokinesis

Step 36. Complex assembly
PAK1 [cytoplasm] + NCK1/Dok-R → NCK1/PAK1/Dok-R
Catalyst: ROS | RAC1/GTP {active, form 1}
Where:
  NCK1/PAK1/Dok-R = complex of PAK1 {active, O-phospho-L-serine at 204, O-phospho-L-threonine at 423}, NCK1 {O4'-phospho-L-tyrosine}, Dok-R (DOK2) {O4'-phospho-L-tyrosine at 345}
Evidence (PubMed): 16049136, 11689432, 9764820
Next: cell migration

Step 37.
FAK (PTK2) → FAK (PTK2) {active, O4'-phospho-L-tyrosine}
Location: cytoplasm
Catalyst: PI3K {active, form 1} [plasma membrane]
Evidence (PubMed): 10807867
Next: step 38

Step 38.
paxillin (PXN) → paxillin (PXN) {active, O4'-phospho-L-tyrosine}
Location: cytoplasm
Catalyst: FAK (PTK2) {active, O4'-phospho-L-tyrosine}
Evidence (PubMed): 10807867, 7561682

Step 39.
p70S6K (RPS6KB1) → p70S6K (RPS6KB1) {active, O-phospho-L-serine}
Location: cytoplasm
Catalyst: PI3K {active, form 1} [plasma membrane]
Evidence (PubMed): 16061664

Step 40. Complex assembly
STAT5 → STAT5A (dimer) {active, form 1} [nucleus]
Catalyst: Tie2/Ang2
Where:
  STAT5 = any of STAT5A, STAT5B
  STAT5A (dimer) {active, form 1} = complex of 2 STAT5A {O4'-phospho-L-tyrosine at 694}
Evidence (PubMed): 14726409
Next: step 41

Step 41. Gene expression
Product: p21CIP1 (CDKN1A)
Positive regulators: STAT5A (dimer) {active, form 1} [nucleus] | Tie2/Ang2
Evidence (PubMed): 14726409, 9926914
Next: negative regulation of cell cycle

Step 42.
p38 alpha (MAPK14) → p38 alpha (MAPK14) {active, O4'-phospho-L-tyrosine}
Catalyst: Tie2/Ang2
Evidence (PubMed): 12824293

Step 43.
Fyn → Fyn {active, O4'-phospho-L-tyrosine at 420}
Location: cytoplasm
Catalyst: Tie2/Ang2
Evidence (PubMed): 11801735

Step 44.
Erk1-2 → Erk1-2-active (MAPK3) {active}
Catalyst: PLD (PLD2) {active}
Where:
  Erk1-2 = any of Erk1 (MAPK3), Erk2 (MAPK1)
  Erk1-2-active (MAPK3) {active} = any of Erk1 (MAPK3) {active, O-phospho-L-threonine at 201, O4'-phospho-L-tyrosine at 203}, Erk2 (MAPK1) {active, O-phospho-L-threonine at 182, O4'-phospho-L-tyrosine at 184}
Evidence (PubMed): 12824293, 16049136, 12890486
Next: step 45, cell migration

Step 45.
ELK1 → ELK1 {active, O4'-phospho-L-tyrosine}
Catalyst: Erk1-2-active (MAPK3) {active}
Evidence (PubMed): 12824293

Participating genes (50): AGTR1, AKT1, ANGPT1, ANGPT2, ANGPT4, BMX, CDKN1A, CRK, DOK2, ELF1, ELF2, ELK1, ETS1, F2, FES, FGF2, FN1, FOXO1, FYN, GRB14, GRB2, GRB7, ITGA5, ITGB1, MAPK1, MAPK14, MAPK3, MAPK8, MMP2, NCK1, NFKB1, NOS3, PAK1, PIK3CA, PIK3R1, PLD2, PLG, PTK2, PTPN11, PXN, Q9BQR6, RAC1, RASA1, RELA, RPS6KB1, SHC1, STAT5A, STAT5B, TEK, TNF

Pathway: Angiopoietin receptor Tie2-mediated signaling
NCI-Nature Pathway Interaction Database angiopoietinreceptor_pathway

Outcomes:
- MAPKKK cascade: positive regulators: PLD (PLD2) {active}
- negative regulation of caspase activity: positive regulators: Akt1 {active, O-phospho-L-threonine at 308, O-phospho-L-serine at 473}
- vasculogenesis: positive regulators: NO
- tube development: positive regulators: Fyn {active, O4'-phospho-L-tyrosine at 419}
- negative regulation of cell cycle: positive regulators: p21CIP1 (CDKN1A)
- chemokinesis: positive regulators: RAC1/GTP {active, form 1}
- chemokinesis: positive regulators: Tie2/Ang1/Shc {active}
- cell migration: positive regulators: NCK1/PAK1/Dok-R
- cell migration: positive regulators: Tie2/Ang1/alpha5/beta1 Integrin {active}